Pathway: protoporphyrin-IX biosynthesis
Organism: Legionella pneumophila (strain Lens)

Class: Porphyrin-containing compound metabolism

Sub-pathway: 5-aminolevulinate from L-glutamyl-tRNA(Glu)
Step 1 of 2: Glutamyl-tRNA reductase, gene hemA (lpl2256), UniProt Q5WUB2, EC 1.2.1.70
  (S)-4-amino-5-oxopentanoate + tRNA(Glu) + NADP(+) = L-glutamyl-tRNA(Glu) + NADPH + H(+) [RHEA:12344]
  Function: Catalyzes the NADPH-dependent reduction of glutamyl-tRNA(Glu) to glutamate 1-semialdehyde (GSA).
  Evidence for the pathway: by sequence model
Step 2 of 2: Glutamate-1-semialdehyde 2,1-aminomutase, gene hemL (lpl1492), UniProt Q5WWG1, EC 5.4.3.8
  (S)-4-amino-5-oxopentanoate = 5-aminolevulinate [RHEA:14265]
  Cofactors: pyridoxal 5'-phosphate
  Location: Cytoplasm
  Evidence for the pathway: by sequence model

Sub-pathway: coproporphyrinogen-III from 5-aminolevulinate
Step 2 of 4: Porphobilinogen deaminase, gene hemC (lpl2660), UniProt Q5WT65, EC 2.5.1.61
  4 porphobilinogen + H2O = hydroxymethylbilane + 4 NH4(+) [RHEA:13185]
  Cofactors: dipyrromethane
  Evidence for the pathway: by sequence model
Step 4 of 4: Uroporphyrinogen decarboxylase, gene hemE (lpl2005), UniProt Q5WV12, EC 4.1.1.37
  uroporphyrinogen III + 4 H(+) = coproporphyrinogen III + 4 CO2 [RHEA:19865]
  Location: Cytoplasm
  Evidence for the pathway: by sequence model

Sub-pathway: protoporphyrinogen-IX from coproporphyrinogen-III (O2 route)
Step 1 of 1: Oxygen-dependent coproporphyrinogen-III oxidase, gene hemF (lpl1223), UniProt Q5WX75, EC 1.3.3.3
  coproporphyrinogen III + O2 + 2 H(+) = protoporphyrinogen IX + 2 CO2 + 2 H2O [RHEA:18257]
  Cofactors: a divalent metal cation
  Location: Cytoplasm
  Evidence for the pathway: by sequence model
